Organism: Drosophila melanogaster

Steps in order:

Step 1. Phosphorylated BSK kinase transports from the cytosol to the nucleus
Free phosphorylated Basket (BSK) kinase is now able to translocate from the cytosol to the nucleus.
Reaction: Phospho BSK [cytosol] -> Phospho BSK [nucleoplasm]
Where:
  Phospho BSK: with O-phospho-L-threonine at 181, O4'-phospho-L-tyrosine at 183
Follows, from another pathway: Phosphorylated BSK kinase dissociates from CKA scaffolding protein
Next: step 2

Step 2. Phosphorylated BSK kinase and the AP-1 transcription factor, JRA:KAY, bind to CKA scaffolding protein in the nucleus
In the nucleus, another molecule of the scaffolding protein CKA binds the phosphorylated Basket (BSK) kinase and the AP-1 transcription factor heterodimer. The latter is made up of the c-Jun ortholgue, Jun-related antigen (JRA) and the c-Fos orthologue, Kayak (KAY).
Reaction: CKA + Phospho BSK + JRA:KAY -> Phospho BSK:CKA:JRA:KAY
Compartment: nucleoplasm
Where:
  JRA:KAY = complex of JRA, KAY
  Phospho BSK:CKA:JRA:KAY = complex of CKA, Phospho BSK, JRA:KAY
Evidence (PubMed): 11865058
Next: step 3

Step 3. AP-1 transcription factor, JRA:KAY, is phosphorylated by phosphorylated BSK kinase
Phosphorylated Basket (BSK) kinase phosphorylates residues Ser82 and Ser92 on JRA along with residues Thr216 and Thr220 on KAY.
Reaction: Phospho BSK:CKA:JRA:KAY + 4 ATP -> Phospho BSK:CKA:Phospho JRA:Phospho KAY + 4 ADP
Compartment: nucleoplasm
Catalyst: Phospho BSK:CKA:JRA:KAY, protein serine/threonine kinase activity (active unit: Phospho BSK) (EC 2.7.11.-)
Where:
  Phospho BSK:CKA:Phospho JRA:Phospho KAY = complex of CKA, Phospho BSK, Phospho JRA:Phospho KAY
  Phospho JRA:Phospho KAY = complex of Phospho JRA, Phospho KAY
  Phospho JRA: with O-phospho-L-serine at 82, O-phospho-L-threonine at 92
  Phospho KAY: with O-phospho-L-threonine at 216, O-phospho-L-threonine at 220
Evidence (PubMed): 8946916, 1922387, 8946915, 11865058, 1749429
Leads on, in another pathway, to: Phosphorylated AP-1, Phospho JRA:Phospho KAY dissociates from CKA

Genes (4): Cka, Jra, bsk, kay

Name of the pathway: Formation of the nuclear AP-1 transcription factor 'scaffolding complex'
Reactome R-DME-209409

Parent pathway: Imd pathway; JNK signalling

Spatzle (SPZ) dimer binding leads to Toll (TL) receptor homodimerisation and activation.
Evidence (PubMed): 15199954